Pathway figure: Comparative structural–functional analysis of the IDO, Bac, and Hil operons
Paper: A novel l-isoleucine-4′-dioxygenase and l-isoleucine dihydroxylation cascade in Pantoea ananatis. Sergey V Smirnov, et al. Microbiologyopen. 2013 Jun;2(3):471-481. PMC3684760, Figure 5

Caption: Comparative structural–functional analysis of the IDO, Bac, and Hil operons. In the insect pathogen Bacillus thuringiensis, the oxidation of 4-HIL catalyzed by 2-amino-3-methyl-4-ketopentanoic acid (AMKP) reductase (AR) results in the synthesis of an antimicrobial agent, AMKP, which is presumably then excreted by efflux pumps belonging to the RhtA exporter family (Ogawa et al. ). The genes encoding the hydroxylase, the reductase, and the exporter form an operon structure, IDO operon. Bacilysin consists of an l-alanine residue at the N terminus attached to a nonproteinogenic amino acid, l-anticapsin via amide (CONH) bond. l-anticapsin is synthesized from prephenate due to activities of BacABC enzymes and ligated with l-alanine by l-amino acid ligase BacD (Tabata et al. ). The resulting bacilysin is then exported from cell by BacE exporter. It was shown that the synthesis of this antibiotic is likely to be regulated by a quorum sensing (QS) pathway that is responsible for sporulation, competence development, and surfactant synthesis (Inaoka et al. ). By analogy, we can propose that the HilABC enzymes catalyze synthesis of l-isoleucine derivative that can be ligated with l-amino acid by the ATP-dependent carboxylate-amine ligase HilD and the resulting dipeptide antibiotic is then excreted from cell by the exporter HilE (). The putative QS-dependent expression of the Hil operon could be regulated by means of transcriptional regulator HilR and/or special sensory transduction pathway that could be initiated by binding of extracellular signal molecule with the extracellular solute-binding protein HilP. CM, cytoplasmic membrane; P, periplasm; OM, outer membrane; l-AA, l-amino acid.
